microRNA: hsa-miR-103a-2-5p
Species: Homo sapiens
Database: DIANA-TarBase

Experimentally supported targets (141):
- ACADSB (acyl-CoA dehydrogenase short/branched chain)
- ACBD3 (acyl-CoA binding domain containing 3)
- ACLY (ATP citrate lyase)
- ACTB (actin beta)
- ADAM9 (ADAM metallopeptidase domain 9)
- AKAP12 (A-kinase anchoring protein 12)
- AKAP13 (A-kinase anchoring protein 13)
- AP1S3 (adaptor related protein complex 1 subunit sigma 3)
- ARFGEF3 (ARFGEF family member 3)
- ARHGAP5 (Rho GTPase activating protein 5)
- ASF1B (anti-silencing function 1B histone chaperone)
- ATL1 (atlastin GTPase 1)
- ATP9A (ATPase phospholipid transporting 9A)
- ATXN7 (ataxin 7)
- BOD1L1 (biorientation of chromosomes in cell division 1 like 1)
- BTF3 (basic transcription factor 3)
- CALR (calreticulin)
- CAPZA1 (capping actin protein of muscle Z-line subunit alpha 1)
- CCPG1 (cell cycle progression 1)
- CDC23 (cell division cycle 23)
- CDH1 (cadherin 1)
- CDK5RAP2 (CDK5 regulatory subunit associated protein 2)
- CEBPD (CCAAT enhancer binding protein delta)
- CELF1 (CUGBP Elav-like family member 1)
- CEP44 (centrosomal protein 44)
- CHST9 (carbohydrate sulfotransferase 9)
- CRY2 (cryptochrome circadian regulator 2)
- CSNK1A1 (casein kinase 1 alpha 1)
- CTPS2 (CTP synthase 2)
- DCAF16 (DDB1 and CUL4 associated factor 16)
- DDX47 (DEAD-box helicase 47)
- DGCR8 (DGCR8 microprocessor complex subunit)
- DHCR24 (24-dehydrocholesterol reductase)
- DOCK7 (dedicator of cytokinesis 7)
- DUSP2 (dual specificity phosphatase 2)
- E2F1 (E2F transcription factor 1)
- EDEM1 (ER degradation enhancing alpha-mannosidase like protein 1)
- EEA1 (early endosome antigen 1)
- EIF3I (eukaryotic translation initiation factor 3 subunit I)
- EIF4G2 (eukaryotic translation initiation factor 4 gamma 2)
- EIF4G3 (eukaryotic translation initiation factor 4 gamma 3)
- ELAVL1 (ELAV like RNA binding protein 1)
- ENTPD7 (ectonucleoside triphosphate diphosphohydrolase 7)
- EPC2 (enhancer of polycomb 2)
- EXOSC10 (exosome component 10)
- FYN (FYN proto-oncogene, Src family tyrosine kinase)
- GID8 (GID complex subunit 8 homolog)
- GMEB1 (glucocorticoid modulatory element binding protein 1)
- GNL3L (G protein nucleolar 3 like)
- GOLGB1 (golgin B1)
- HEATR5B (HEAT repeat containing 5B)
- IRAK4 (interleukin 1 receptor associated kinase 4)
- KCNE4 (potassium voltage-gated channel subfamily E regulatory subunit 4)
- KCNN3 (potassium calcium-activated channel subfamily N member 3)
- MAN1A2 (mannosidase alpha class 1A member 2)
- MAP6 (microtubule associated protein 6)
- MAPK1 (mitogen-activated protein kinase 1)
- MARCHF5 (membrane associated ring-CH-type finger 5)
- MCL1 (MCL1 apoptosis regulator, BCL2 family member)
- MGA (MAX dimerization protein MGA)
- MSH6 (mutS homolog 6)
- MTCL3 (MTCL family member 3)
- MYH14 (myosin heavy chain 14)
- MYH9 (myosin heavy chain 9)
- NADK (NAD kinase)
- NCOR2 (nuclear receptor corepressor 2)
- NCR3LG1 (natural killer cell cytotoxicity receptor 3 ligand 1)
- NECTIN1 (nectin cell adhesion molecule 1)
- NF1 (neurofibromin 1)
- NFAT5 (nuclear factor of activated T cells 5)
- NPRL2 (NPR2 like, GATOR1 complex subunit)
- NSD3 (nuclear receptor binding SET domain protein 3)
- OCIAD1 (OCIA domain containing 1)
- OSBPL3 (oxysterol binding protein like 3)
- OSBPL8 (oxysterol binding protein like 8)
- PAQR3 (progestin and adipoQ receptor family member 3)
- PDE4DIP (phosphodiesterase 4D interacting protein)
- PFKFB4 (6-phosphofructo-2-kinase/fructose-2,6-biphosphatase 4)
- PGCKA1 (PDCD10 and GCKIII kinases associated 1)
- PIGT (phosphatidylinositol glycan anchor biosynthesis class T)
- PIGV (phosphatidylinositol glycan anchor biosynthesis class V)
- PIKFYVE (phosphoinositide kinase, FYVE-type zinc finger containing)
- PJA2 (praja ring finger ubiquitin ligase 2)
- POGK (pogo transposable element derived with KRAB domain)
- PPP1CC (protein phosphatase 1 catalytic subunit gamma)
- PPP1R12B (protein phosphatase 1 regulatory subunit 12B)
- PPP2R1B (protein phosphatase 2 scaffold subunit Abeta)
- PPP3R1 (protein phosphatase 3 regulatory subunit B, alpha)
- PRC1 (protein regulator of cytokinesis 1)
- PRKAR2A (protein kinase cAMP-dependent type II regulatory subunit alpha)
- PRR14L (proline rich 14 like)
- PTBP3 (polypyrimidine tract binding protein 3)
- PURA (purine rich element binding protein A)
- RAB11FIP1 (RAB11 family interacting protein 1)
- RANGAP1 (Ran GTPase activating protein 1)
- RASA2 (RAS p21 protein activator 2)
- RCN2 (reticulocalbin 2)
- RCOR3 (REST corepressor 3)
- RING1 (ring finger protein 1)
- RNF180 (ring finger protein 180)
- ROCK1 (Rho associated coiled-coil containing protein kinase 1)
- RPL22 (ribosomal protein L22)
- RSU1 (Ras suppressor protein 1)
- SAMD8 (sterile alpha motif domain containing 8)
- SARAF (store-operated calcium entry associated regulatory factor)
- SCD (stearoyl-CoA desaturase)
- SHOC2 (SHOC2 leucine rich repeat scaffold protein)
- SLC18A2 (solute carrier family 18 member A2)
- SLC35F6 (solute carrier family 35 member F6)
- SMAD5 (SMAD family member 5)
- SNAP25 (synaptosome associated protein 25)
- SPCS2 (signal peptidase complex subunit 2)
- SPTBN1 (spectrin beta, non-erythrocytic 1)
- SRRM2 (serine/arginine repetitive matrix 2)
- SSB (small RNA binding exonuclease protection factor La)
- SSR1 (signal sequence receptor subunit 1)
- STIM1 (stromal interaction molecule 1)
- STRIP1 (striatin interacting protein 1)
- STX6 (syntaxin 6)
- SUB1 (SUB1 regulator of transcription)
- SULF2 (sulfatase 2)
- TACSTD2 (tumor associated calcium signal transducer 2)
- TBCD (tubulin folding cofactor D)
- TCP11L1 (t-complex 11 like 1)
- TGIF1 (TGFB induced factor homeobox 1)
- THOC7 (THO complex subunit 7)
- THUMPD3 (THUMP domain 3 tRNA guanosine methyltransferase)
- TRIM4 (tripartite motif containing 4)
- TUT7 (terminal uridylyl transferase 7)
- VCL (vinculin)
- VPS4B (vacuolar protein sorting 4 homolog B)
- VPS9D1 (VPS9 domain containing 1)
- VSIG10 (V-set and immunoglobulin domain containing 10)
- VTCN1 (V-set domain containing T cell activation inhibitor 1)
- WEE1 (WEE1 G2 checkpoint kinase)
- YIF1A (Yip1 interacting factor homolog A, membrane trafficking protein)
- ZNF18 (zinc finger protein 18)
- ZNF354A (zinc finger protein 354A)
- ZNF805 (zinc finger protein 805)
- ZNFX1 (zinc finger NFX1-type containing 1)
- ZZZ3 (zinc finger ZZ-type containing 3)
